Organism: Pseudomonas aeruginosa PAO1
Location: Cytoplasmic
General function: DNA-templated transcription, initiation, positive regulation of single-species biofilm formation on inanimate substrate, negative regulation of secondary metabolite biosynthetic process, regulation of cell motility, regulation of cellular response to heat, regulation of response to salt stress, regulation of cellular response to oxidative stress, positive regulation of chemotaxis, regulation of transcription, DNA-templated
Specific function: DNA binding, sequence-specific DNA binding transcription factor activity, sigma factor activity

Gene Ontology:
Function: DNA binding; sequence-specific DNA binding transcription factor activity; sigma factor activity
Process: DNA-templated transcription, initiation; positive regulation of single-species biofilm formation on inanimate substrate; negative regulation of secondary metabolite biosynthetic process; regulation of cell motility; regulation of cellular response to heat; regulation of response to salt stress; regulation of cellular response to oxidative stress; positive regulation of chemotaxis; regulation of transcription, DNA-templated

Protein: sigma factor RpoS (rpoS, PA3622)